L-lysine biosynthesis via DAP pathway in Brucella canis (strain ATCC 23365 / NCTC 10854 / RM-666)

Class: Amino-acid biosynthesis

Sub-pathway: LL-2,6-diaminopimelate from (S)-tetrahydrodipicolinate (succinylase route)
Step 1 of 3: 2,3,4,5-tetrahydropyridine-2,6-dicarboxylate N-succinyltransferase, gene dapD (BCAN_B1049), UniProt A9MCV4, EC 2.3.1.117
  (S)-2,3,4,5-tetrahydrodipicolinate + succinyl-CoA + H2O = (S)-2-succinylamino-6-oxoheptanedioate + CoA [RHEA:17325]
  Location: Cytoplasm
  Evidence for the pathway: by sequence model
Step 3 of 3: Succinyl-diaminopimelate desuccinylase, gene dapE (BCAN_B1051), UniProt A9MCV6, EC 3.5.1.18
  N-succinyl-(2S,6S)-2,6-diaminopimelate + H2O = (2S,6S)-2,6-diaminopimelate + succinate [RHEA:22608]
  Cofactors: Zn(2+), Co(2+)
  Function: Catalyzes the hydrolysis of N-succinyl-L,L-diaminopimelic acid (SDAP), forming succinate and LL-2,6-diaminopimelate (DAP), an intermediate involved in the bacterial biosynthesis of lysine and meso-diaminopimelic acid, an essential component of bacterial cell walls.
  Evidence for the pathway: by sequence model

Sub-pathway: DL-2,6-diaminopimelate from LL-2,6-diaminopimelate
Step 1 of 1: Diaminopimelate epimerase, gene dapF (BCAN_A1976), UniProt A9M8R8, EC 5.1.1.7
  (2S,6S)-2,6-diaminopimelate = meso-2,6-diaminopimelate [RHEA:15393]
  Location: Cytoplasm
  Function: Catalyzes the stereoinversion of LL-2,6-diaminopimelate (L,L-DAP) to meso-diaminopimelate (meso-DAP), a precursor of L-lysine and an essential component of the bacterial peptidoglycan.
  Evidence for the pathway: by sequence model
